Possible Homo sapiens genes, matched automatically to the figure's text: CDH5, MAGI1, RHOA, AMOTL2, RAPGEF1, NET1, PTEN, ESAM, ACTN4, TRIP6
Possible Mus musculus genes, matched automatically to the figure's text: Cdh5, Magi1, Rhoa, Amotl2, Rapgef1, Net1, Pten, Esam, Actn4, Trip6

Caption: Schematic representation of MAGI1 domain structure and selected interacting molecules relevant for cancer and vascular biology. In endothelial cells, AMOTL2 is needed for the connection of the VE-cadherin/catenin complex to MAGI1 and actin filaments, and for transmission of forces between neighboring cells []. MAGI1 interacts with RapGEF1, activating Rap1, which regulates the MAPK signaling pathway and VE-cadherin-mediated cell adhesion []. ESAM binds MAGI1 and recruits it to cell–cell contacts [], promoting and strengthening mature cell–cell adhesion via activation of RhoA []. In epithelial cells, MAGI1 interacts with NET1 [], which in turn activates RhoA [], leading to the assembly of actin stress fibers and focal adhesion formation []. MAGI1 colocalizes with E-cadherin, β-catenin, and PTEN, regulating the formation and maintenance of E-cadherin containing complexes [,]. MEK1 is necessary for PTEN membrane recruitment []. TRIP6 competes with β-catenin for the binding to the MAGI1/PTEN signalosome, destabilizing E-cadherin complexes and promoting cell motility through the regulation of AKT/NF-κB targets []. At tight junctions, MAGI1 colocalizes with JAM4 [] and α-actinin-4 [], regulating the actin cytoskeleton dynamics. Arrows (↑) indicate activation/induction, blunt ended lines (T) indicate inhibition/blockade. RapGEP: Rap guanine nucleotide exchange factor 1; Rap1: Ras-related protein 1; MAPK: mitogen-activated protein kinase; VE-cadherin: vascular endothelial-cadherin; NET1: neuroepithelial cell transforming 1; RhoA: Ras homolog family member A; ESAM: endothelial cell adhesion molecule; AMOTL2: angiomotin like 2; PTEN: phosphatase and tensin homolog; PI3K/AKT: phosphoinositide 3-kinase/protein kinase B; TRIP6: thyroid hormone receptor interactor 6; NF-κB: nuclear factor kappa B; ACTN4: α-actinin-4.
Paper: MAGI1, a Scaffold Protein with Tumor Suppressive and Vascular Functions. Janine Wörthmüller, et al. Cells. 2021 Jun;10(6):1494. PMC8231924, F1
Pathway figure: MAGI1, a Scaffold Protein with Tumor Suppressive and Vascular Functions
